Network: Translation initiation
KEGG network element N01317, Homo sapiens
Type: Reference

[Definition]
40S == mRNA == 60S

[Steps]
(1) 40S (RPS2+RPS3+RPS3A+RPS4Y2+RPS4X+RPS4Y1+RPS5+RPS6+RPS7+RPS8+RPS9+RPS10+RPS11+RPS12+RPS13+RPS14+RPS15+RPS15A+RPS16+RPS17+RPS18+RPS19+RPS20+RPS21+RPS23+RPS24+RPS25+RPS26+RPS27+RPS27A+RPS28+RPS29+FAU+RPSA) forms a complex with mRNA (RNA).
(2) mRNA forms a complex with 60S (RPL3+RPL4+RPL5+RPL6+RPL7+RPL7A+RPL8+RPL9+RPL10+RPL10A+RPL11+RPL12+RPL13+RPL13A+RPL14+RPL15+RPL17+RPL18+RPL18A+RPL19+RPL21+RPL22+RPL23+RPL23A+RPL24+RPL26+RPL27+RPL27A+RPL28+RPL29+RPL30+RPL31+RPL32+RPL34+RPL35+RPL35A+RPL36+RPL37+RPL37A+RPL38+RPL39+UBA52+RPL41+RPL36A+RPLP0+RPLP1+RPLP2).

[Metabolites]
  RNA (C00046)

[Genes]
  RPS2; ribosomal protein S2 (GeneID 6187)
  RPS3; ribosomal protein S3 (GeneID 6188)
  RPS3A; ribosomal protein S3A (GeneID 6189)
  RPS4Y2; ribosomal protein S4 Y-linked 2 (GeneID 140032)
  RPS4X; ribosomal protein S4 X-linked (GeneID 6191)
  RPS4Y1; ribosomal protein S4 Y-linked 1 (GeneID 6192)
  RPS5; ribosomal protein S5 (GeneID 6193)
  RPS6; ribosomal protein S6 (GeneID 6194)
  RPS7; ribosomal protein S7 (GeneID 6201)
  RPS8; ribosomal protein S8 (GeneID 6202)
  RPS9; ribosomal protein S9 (GeneID 6203)
  RPS10; ribosomal protein S10 (GeneID 6204)
  RPS11; ribosomal protein S11 (GeneID 6205)
  RPS12; ribosomal protein S12 (GeneID 6206)
  RPS13; ribosomal protein S13 (GeneID 6207)
  RPS14; ribosomal protein S14 (GeneID 6208)
  RPS15; ribosomal protein S15 (GeneID 6209)
  RPS15A; ribosomal protein S15a (GeneID 6210)
  RPS16; ribosomal protein S16 (GeneID 6217)
  RPS17; ribosomal protein S17 (GeneID 6218)
  RPS18; ribosomal protein S18 (GeneID 6222)
  RPS19; ribosomal protein S19 (GeneID 6223)
  RPS20; ribosomal protein S20 (GeneID 6224)
  RPS21; ribosomal protein S21 (GeneID 6227)
  RPS23; ribosomal protein S23 (GeneID 6228)
  RPS24; ribosomal protein S24 (GeneID 6229)
  RPS25; ribosomal protein S25 (GeneID 6230)
  RPS26; ribosomal protein S26 (GeneID 6231)
  RPS27; ribosomal protein S27 (GeneID 6232)
  RPS27A; ribosomal protein S27a (GeneID 6233)
  RPS28; ribosomal protein S28 (GeneID 6234)
  RPS29; ribosomal protein S29 (GeneID 6235)
  FAU; FAU ubiquitin like and ribosomal protein S30 fusion (GeneID 2197)
  RPSA; ribosomal protein SA (GeneID 3921)
  RPL3; ribosomal protein L3 (GeneID 6122)
  RPL4; ribosomal protein L4 (GeneID 6124)
  RPL5; ribosomal protein L5 (GeneID 6125)
  RPL6; ribosomal protein L6 (GeneID 6128)
  RPL7; ribosomal protein L7 (GeneID 6129)
  RPL7A; ribosomal protein L7a (GeneID 6130)
  RPL8; ribosomal protein L8 (GeneID 6132)
  RPL9; ribosomal protein L9 (GeneID 6133)
  RPL10; ribosomal protein L10 (GeneID 6134)
  RPL10A; ribosomal protein L10a (GeneID 4736)
  RPL11; ribosomal protein L11 (GeneID 6135)
  RPL12; ribosomal protein L12 (GeneID 6136)
  RPL13; ribosomal protein L13 (GeneID 6137)
  RPL13A; ribosomal protein L13a (GeneID 23521)
  RPL14; ribosomal protein L14 (GeneID 9045)
  RPL15; ribosomal protein L15 (GeneID 6138)
  RPL17; ribosomal protein L17 (GeneID 6139)
  RPL18; ribosomal protein L18 (GeneID 6141)
  RPL18A; ribosomal protein L18a (GeneID 6142)
  RPL19; ribosomal protein L19 (GeneID 6143)
  RPL21; ribosomal protein L21 (GeneID 6144)
  RPL22; ribosomal protein L22 (GeneID 6146)
  RPL23; ribosomal protein L23 (GeneID 9349)
  RPL23A; ribosomal protein L23a (GeneID 6147)
  RPL24; ribosomal protein L24 (GeneID 6152)
  RPL26; ribosomal protein L26 (GeneID 6154)
  RPL27; ribosomal protein L27 (GeneID 6155)
  RPL27A; ribosomal protein L27a (GeneID 6157)
  RPL28; ribosomal protein L28 (GeneID 6158)
  RPL29; ribosomal protein L29 (GeneID 6159)
  RPL30; ribosomal protein L30 (GeneID 6156)
  RPL31; ribosomal protein L31 (GeneID 6160)
  RPL32; ribosomal protein L32 (GeneID 6161)
  RPL34; ribosomal protein L34 (GeneID 6164)
  RPL35; ribosomal protein L35 (GeneID 11224)
  RPL35A; ribosomal protein L35a (GeneID 6165)
  RPL36; ribosomal protein L36 (GeneID 25873)
  RPL37; ribosomal protein L37 (GeneID 6167)
  RPL37A; ribosomal protein L37a (GeneID 6168)
  RPL38; ribosomal protein L38 (GeneID 6169)
  RPL39; ribosomal protein L39 (GeneID 6170)
  UBA52; ubiquitin A-52 residue ribosomal protein fusion product 1 (GeneID 7311)
  RPL41; ribosomal protein L41 (GeneID 6171)
  RPL36A; ribosomal protein L36a (GeneID 6173)
  RPLP0; ribosomal protein lateral stalk subunit P0 (GeneID 6175)
  RPLP1; ribosomal protein lateral stalk subunit P1 (GeneID 6176)
  RPLP2; ribosomal protein lateral stalk subunit P2 (GeneID 6181)

[Network maps]
  SARS coronavirus 2 (SARS-CoV-2) (nt06171)

[References]
  Archer SK et al. Dynamics of ribosome scanning and recycling revealed by translation complex profiling. Nature 535:570-4 (2016) doi:10.1038/nature18647
  Jackson RJ et al. The mechanism of eukaryotic translation initiation and principles of its regulation. Nat Rev Mol Cell Biol 11:113-27 (2010) doi:10.1038/nrm2838
  Wilson DN and Doudna Cate JH. The structure and function of the eukaryotic ribosome. Cold Spring Harb Perspect Biol 4:a011536 (2012) doi:10.1101/cshperspect.a011536
  Panse VG. Getting ready to translate: cytoplasmic maturation of eukaryotic ribosomes. Chimia (Aarau) 65:765-9 (2011) doi:10.2533/chimia.2011.765
